A KEGG ortholog group

## Pathways
Ubiquitin mediated proteolysis (map04120)

## Functional classification
KEGG Orthology (KO) > Brite Hierarchies > Protein families: genetic information processing > Ubiquitin system
Enzymes > 2. Transferases > 2.3  Acyltransferases > 2.3.2  Aminoacyltransferases > 2.3.2.34  E2 NEDD8-conjugating enzyme
Ubiquitin system > Ubiquitin-conjugating enzymes (E2) > UBL-conjugating enzymes

Name of this ortholog: ubiquitin-conjugating enzyme E2 M
KEGG ortholog K10579
Symbol: UBE2M, UBC12
EC: 2.3.2.34

## Genes in model organisms
Homo sapiens (human): UBE2M
Mus musculus (house mouse): Ube2m
Drosophila melanogaster (fruit fly): UbcE2M
Saccharomyces cerevisiae (budding yeast): UBC12
Arabidopsis thaliana (thale cress): AT2G18600, RCE1
Rattus norvegicus (rat): Ube2m
Danio rerio (zebrafish): ube2m
Schizosaccharomyces pombe (fission yeast): ubc12
Oryza sativa japonica (Japanese rice): 4345411, 4346713, 4348232

## Cross-references
COG: COG5078
GO: 0061654

## References
Tokunaga F. [E2 ubiquitin-conjugating enzymes: structures and functions] Tanpakushitsu Kakusan Koso 51:1150-6 (2006)
Huang DT et al. A unique E1-E2 interaction required for optimal conjugation of the ubiquitin-like protein NEDD8. Nat Struct Mol Biol 11:927-35 (2004) doi:10.1038/nsmb826
